Caption: Pathway in males that leads to growth factor activation of PI3K/AKT of AR and GRβ induced growth. Growth factors (e.g., insulin, epidermal growth factor) bind to receptor tyrosine kinases (RTK) increasing phosphorylation and activation of insulin receptor substrate (IRS), resulting in the induction of the PI3Kinase growth pathway. PTEN is a tumor suppressor gene that inhibits PI3K. The PI3K increases activity of AKT resulting in enhanced AR signaling and growth. Proinflammatory mediators increase expression of GRβ, which has been shown to inhibit the tumor suppressor gene, PTEN [], which leads to enhanced AR induced growth [].
Paper: Involvement of the Androgen and Glucocorticoid Receptors in Bladder Cancer. Lucien McBeth, et al. Int J Endocrinol. 2015;2015:384860. PMC4546983, F3
Pathway figure: Pathway in males that leads to growth factor activation of PI3K/AKT of AR and GRB induced growth
